Organism: Dichelobacter nodosus (strain VCS1703A)

Sub-pathway: sn-glycerol 3-phosphate from glycerol
Step 1 of 1: Glycerol kinase, gene glpK (DNO_0213), UniProt A5EWH1, EC 2.7.1.30
  glycerol + ATP = sn-glycerol 3-phosphate + ADP + H(+) [RHEA:21644]
  Regulation: Inhibited by fructose 1,6-bisphosphate (FBP).
  Function: Key enzyme in the regulation of glycerol uptake and metabolism. Catalyzes the phosphorylation of glycerol to yield sn-glycerol 3-phosphate.
  Evidence for the pathway: by sequence model

Pathway: glycerol degradation via glycerol kinase pathway (polyol metabolism) in Dichelobacter nodosus (strain VCS1703A).
